NPR2 signalling
Organism: Homo sapiens
Source: CellChatDB v2

Ligand -> receptor pairs (+ joins subunits):
1. NPPC -> NPR2 (secreted signaling; KEGG: hsa04080; PMID 29934642)

Ligand-side genes: NPPC (C-type natriuretic peptide)
Receptor genes: NPR2 (Atrial natriuretic peptide receptor 2)